Type: synthetic organic, approved drug

Targets:
1. Constitutive androstane receptor [NR1I3] (antagonist; pIC50 6.2; human; PMID 10748001)
2. KCa1.1 [KCNMA1] (channel blocker; pIC50 5.5; human; PMID 10428416)
3. KCa3.1 [KCNN4] (channel blocker, inhibition, non-selective; pKd 6.4-7.6; human; PMID 9326665, 9693050, 9407042, 10884437)
4. Pregnane X receptor [NR1I2] (agonist; human; PMID 9770465)
5. TRPM2 [TRPM2] (channel blocker, antagonist, non-selective; human; PMID 15549272)
6. TRPM3 [Trpm3] (activator, agonist; pEC50 5.5; mouse; PMID 32780479)
7. TRPM4 [TRPM4] (gating inhibitor, antagonist, non-selective; human)
8. TRPM8 [TRPM8] (channel blocker, non-selective; human)

Ligand: clotrimazole